Weinstein_2000_AE1 (CellML model, repository ModelEngineering/ExplorerSB)

Publication: PMID 10894785

This is the CellML description of the Weinstein 2000 quantitative model of AE1 (Cl/HCO3 exchanger)
renal ion transport kidney medullary collecting duct

Component concentrations
  values: HCO3_int = 1 mM, HCO3_ext = 50 mM, Cl_int = 0 mM, Cl_ext = 0 mM
  d(HCO3_int)/dtime = 1
  d(HCO3_ext)/dtime = 0
  d(Cl_int)/dtime = 0
  d(Cl_ext)/dtime = 0